Malathion
Oncorhynchus mykiss, Comparative Toxicogenomics Database, MeSH D008294

Effects on cell and tissue processes:
- Malathion results in increased cell death, in Gills, Cell Line (PMID 30825313)
